Operon: oxyS
Organism: Escherichia coli K-12 MG1655
Source: RegulonDB 14.5
Location: 4158278-4158394, reverse strand
Promoter sequences: the transcription start is the capital letter

Genes in order:
1. oxyS (b4458): small regulatory RNA OxyS

Transcription units:
- oxyS, from promoter oxySp (sigma70), start 0 from oxyS, sequence taggtagaatagcaatgaacgattatccctatcaagcattctgactgataattgctcacaGaaacggagcggcacctcttt; activated by OxyR. Weak evidence.
